Oxysterols derived from cholesterol (part 2 of 2)
Organism: Homo sapiens. WikiPathways WP4545.
Classified as: cerebrotendinous xanthomatosis; CD4-positive helper T cell; familial hypercholanemia pathway; cerebrotendinous xanthomatosis pathway; alpha-methylacyl-CoA racemase deficiency; classic metabolic pathway; Niemann-Pick disease type B; sterol regulatory element-binding protein signaling pathway; Niemann-Pick disease; congenital bile acid synthesis defect 6; Niemann-Pick disease type C1; D-bifunctional protein deficiency; cholesterol metabolic pathway; Niemann-Pick disease type A; congenital bile acid synthesis defect

- AKR1D1: Reduction and oxidation (presumably by AKR1D1 and AKR1C4) may precede before or after 24-hydroxylation.
- 7β,(25R)26-Dihydroxycholesterol: AKA 7β,26-dihydroxycholesterol (7β,26-diHC).
- DHCR7: "ChEH is a dimer of 7-dehydrocholesterol reductase (DHCR7) and 3β-hydroxysteroid-Δ8-Δ7-isomerase (D8D7I)"
- DHCR7: the 3beta-hydroxysteroid delta7 reductase (DHCR7), which is the regulatory subunit. [https://en.wikipedia.org/wiki/Cholesterol-5,6-oxide_hydrolase]
- 7α(25S)26- Dihydroxycholesterol: aka 7α,(25S)26-dihydroxycholesterol
- DBP: D-biofinctional protein; aka MFE2, HSD17B4
- 3α,7α,12α−Trihydroxy-5β-cholestan -(25R)26-oic acid: AKA (25R)-3alpha,7alpha,12alpha-trihydroxy-5beta-cholestan-26-oic acid
- D8D7I (EBP): "ChEH is a dimer of 7-dehydrocholesterol reductase (DHCR7) and 3β-hydroxysteroid-Δ8-Δ7-isomerase (D8D7I)"
- D8D7I (EBP): also known as the emopamyl binding protein (EBP), which is the catalytic subunit [https://en.wikipedia.org/wiki/Cholesterol-5,6-oxide_hydrolase]
- Dendrogenin A: AKA Dendrogenin A
- BAAT: amino acid N-acyl transferase
- EBI2 (GPR183): AKA G protein-coupled receptor EBI2 (GPR183)
- AMACR: alpha-methylacyl-CoA racemase
- AMACR: broadly expressed [PMID:24309898, 25409824(mouse)]
- 5β-Cholestane- 3α,7α,12α,(25R)26- tetrol: aka (25R)-5beta-cholestane-3alpha,7alpha,12alpha,26-tetrol
- 7α,25-Dihydroxycholest -4-en-3-one: aka 7α,25-dihydroxycholest-4-en-3-one
- CYP3A4: Alternative protein to CH25H for hydroxylation
- Estrogen receptor alpha (ESR1): Expressed in vascular cells.
- 7α-Hydroxy-3-oxocholest -4-en-(25S)26-oyl-CoA: aka 7α-Hydroxy-3-oxocholest-4-en-(25S)26-oyl-CoA
- 24S-hydroxycholesterol: AKA 24S-hydroxycholesterol
- 24S-hydroxycholesterol: Can corss the Blood-Brain-Barrier (to remove cholesterol from brain tissue) [PMID:8790411; 9717719]
- 7α-Hydroxy-3-oxocholest-4-en -(25R)26-oyl-CoA: aka 7α-Hydroxy-3-oxocholest-4-en-(25R)26-oyl-CoA
- 7α,12α,(25R)26- Trihydroxy-5β- cholestan-3-one: aka 7α,12α,(25R)26-TriHydroxy-5β-cholestan-3-one
- LBP: L-bifunctional protein, aka MFP1, enoyl-CoA hydratase and 3-hydroxacyl CoA dehydrogenase EHHADH).
- 3β,7α-Dihydroxycholest -5-en-(25R)26-oic acid: Aka 3β,7α-dihydroxycholest-5-en-(25R)26-oic acid
- 7α,25-Dihydroxycholesterol: aka 7α,25-dihydroxycholesterol
- 7α,25-Dihydroxycholesterol: "the most potent EBI2 agonist 7α,25-dihydroxycholesterol (7α,25-diHC))" [PMID:31698146]
- ROR-γt (RORC): AKA RAR-related orphan receptor gamma (RORγt); consists of 2 isoforms: RORγ and RORγt. This nuclear receptor is required for generating IL-17-producing CD4(+) Th17 T cells.
- ROR-γt (RORC): "RORγt (also known as RORγ2) – produced from an mRNA identical to that of RORγ, except that the two 5'-most exons are replaced by an alternative exon, located downstream in the gene. This causes a different, shorter N-terminus." [https://en.wikipedia.org/wiki/RAR-related_orphan_receptor_gamma]
- 7α−Hydroxycholest -4-en-3-one: aka 7α-hydroxycholest-4-en-3-one
- ACOT: acyl-CoA thioesterase are a group of enzymes
- VLCS (SLC27A2): very-long chain acyl-CoA synthetase
- VLCS (SLC27A2): expressed mostly in liver and kidney, and present in ER and peroxisome [PMID:24309898, 25409824(mouse)]
- 5α,6α-Epoxycholesterol: AKA 5,6α-epoxycholesterol
- Cholestane-3β, 5α,6β-triol: AKA cholestane-3β,5α,6β-triol
- Cholestane-3β, 5α,6β-triol: "Biomarker for NPC1; elevated levels of cholestane-3β,5α,6β-triol in plasma from NPC1 patients." [PMID: 21048217].
- 7β-Hydroxycholesterol: AKA 7β-hydroxycholesterol (7β-HC)
- 7α-Hydroxycholesterol: AKA 7α-hydroxycholesterol (7α-HC)
- 25-Hydroxycholesterol: AKA 25-Hydroxycholesterol
- 25-Hydroxycholesterol: Produced by macrophages [PMID: 19805370, 19502589, 23273843], in vivo [PMID: 25104388].
- 7α,25-Dihydroxycholesterol: AKA 7α,25-Dihydroxycholesterol
- 7α,25-Dihydroxycholesterol: Involved in immune response (agonist of G-protein-coupled receptor EBI2 (AKA GPR183)) [PMID: 21796212, 21796211].
- (25R)26-Hydroxycholesterol: "AKA (25R)26-hydroxycholesterol; Named with systematic nomenclature, where hydroxylation at the terminal side chain of cholesterol is on C-26 leading to 26-hydroxycholesterol (26-HC) which may have 25R or 25S stereochemistry [26]. Unless stated otherwise 25R stereochemistry is assumed. In much of the literature (25R)26-HC is referred to 27-hydroxycholesterol (27-HC), presumably the 25R isomer." [PMID:22366074]
- (25R)26-Hydroxycholesterol: "26-HC, 25R-stereochemistry is assumed unless indicated otherwise, also called 27-hydroxycholesterol" [PMID:31698146]
- 7α,(25R)26-Dihydroxycholesterol: AKA 7α,26-dihydroxycholesterol; 7-alpha, (25R)26-diHC
- CYP7A1: cholesterol 7 alpha-hydroxylase, the rate-limiting enzyme in bile acid biosynthesis.
- CYP7A1: "the transcript of which is almost exclusively expressed in liver" [PMID:31698146]
- CH25H: AKA cholesterol 25-hydroxylase
- CYP46A1: Responsible for cholesterol homeostasis in brain [PMID:8790411]. Expressed mainly in Brain, however also small quantities in testis and ovary [PMID:24309898,25409824(mouse)].
- ChEH (EPHX2): AKA cholesterol epoxide hydrolase (ChEH); EC: 3.3.2.11
- ChEH (EPHX2): "ChEH is a dimer of 7-dehydrocholesterol reductase (DHCR7) and 3β-hydroxysteroid-Δ8-Δ7-isomerase (D8D7I)"
- IL-17B (IL17B): "IL-17 familiy is essential in host defense and may play key pathogenic roles in autoimmune diseases." [PMID: 25092323]
- IL-17C (IL17C): "IL-17 familiy is essential in host defense and may play key pathogenic roles in autoimmune diseases." [PMID: 25092323]
- IL-17D (IL17D): "IL-17 familiy is essential in host defense and may play key pathogenic roles in autoimmune diseases." [PMID: 25092323]
- IL-17E (IL25): "IL-17 familiy is essential in host defense and may play key pathogenic roles in autoimmune diseases." [PMID: 25092323]
- IL-17F (IL17F): "IL-17 familiy is essential in host defense and may play key pathogenic roles in autoimmune diseases." [PMID: 25092323]
- Estrogen receptor beta (ESR2): Expressed in vascular cells.
- 7α−Hydroxycholest -4-en-3-one: "7α−HCO is a ligand to the pregnane X receptor (PXR), a member of the nuclear receptor superfamily" [PMID:31698146]
- 7α(25S)26-Dihydroxycholest -4-en-3-one: aka 7α,(25S)26-dihydroxycholest-4-en-3-one
- 7α,12α−Dihydroxy-5β-cholestan -3-one: aka 7alpha,12alpha-dihydroxy-5beta-cholestan-3-one
- 5β-Cholestane-3α,7α,12α−triol: aka 5beta-cholestane-3alpha,7alpha,12alpha-triol ; trihydroxycoprostane
- 3β-Hydroxycholest -5-en-(25R)-26-oic acid: "AKA (25R)-3beta-hydroxycholest-5-en-26-oic acid; 3β-HC-5-en-(25R)26-oic acid
- 3β-Hydroxycholest -5-en-(25R)-26-oic acid: "Pathway starting from this metabolite to 3β,7alpha-HCA is considered the acidic or alternative PW of bile acid biosynthesis" [PMID:31698146,12543708]
- 7α,(25R)26−Dihydroxycholest -4-en-3-one: aka (25R)-7alpha,26-dihydroxycholest-4-en-3-one
- 7α-Hydroxy-3- oxocholest-4-en- (25R)26-oic acid: aka 7-Hydroxy-3-oxocholest-4-en-(25R)26-oic acid
- 7α, 12α,(25R)26− Trihydroxycholest -4-en-3-one: aka 7alpha,12alpha,(25R)26-trihydroxycholest-4-en-3-one
- 7α,12α-Dihydroxy -3-oxocholest-4-en- (25R)26-oic acid: aka 7-alpha,12-alpha-diHydroxy-3-oxocholest-4-en-(25R)26-oic acid (not available in Wikidata)
- 7α,12α-Dihydroxy-3-oxo-5β- cholestan-(25R)26-oic acid: aka 7α,12α-diHydroxy-3-oxo-5β-cholestan-(25R)26-oic acid
- 7α,12α,25-Trihydroxycholest -4-en-3-one: aka 7α,12α,25-Trihydroxycholest-4-en-3-one
- 7α,25-Dihydroxycholest -4-en-3-one: aka 7α,25-Dihydroxycholest-4-en-3-one, 7a,25-diHCO.
- 7α,25-Dihydroxy-3-oxocholest -4-en-26-oic acid: aka 7a,25-Dihydroxy-3-oxocholest-4-en-26-oic acid; 7alpha,25-diH,3O-CA
- 7α,25-Dihydroxy-3-oxocholest -4-en-26-oic acid: Found in human plasma and cerebrospinal fluid (CSF) [PMID:29960034]; reduced levels found in Alzheimers disease.
- 7α,12α-Dihydroxy-3-oxochol-4-en-24-oic: aka 7a,12a-Dihydroxy-3-oxochol-4-en-24-oic acid
- 7α,12α,25-Trihydroxycholest -4-en-3,24-dione: aka 7α,12α,25-Trihydroxycholest-4-en-3,24-dione
- 7α,12α,24,25-Tetrahydroxycholest -4-en-3-one: aka 7α,12α,24,25-Tetrahydroxycholest-4-en-3-one
- 7α,24S-Dihydroxycholest -4-en-3-one: aka 7α,24S-Dihydroxycholest-4-en-3-one
- CYP39A1: Mostly expressed in liver, also in brain [PMID:24309898,25409824 (mouse)]
- 7α,24S-Dihydroxy-3-oxocholest -4-en-(25R)26-oic acid: aka 7α,24S-Dihydroxy-3-oxocholest-4-en-26-oic acid
- 7α,24S-Dihydroxy-3-oxocholest -4-en-(25R)26-oic acid: Identified in human plasma [PMID:29960034] and CSF [PMID:30578919,29960034]
- 7α,24S-Dihydroxycholesterol,: aka 7α,24S-Dihydroxycholesterol,
- 7α,24S-Dihydroxycholesterol,: Found in human plasma [PMID:31009661]
- AKR1C4: Reduction and oxidation (presumably by AKR1D1 and AKR1C4) may precede before or after 24-hydroxylation.
- 24S-Hydroxycholesterol: AKA (24S)-hydroxycholesterol
- 24S-Hydroxycholesterol: Can corss the Blood-Brain-Barrier (to remove cholesterol from brain tissue) [PMID:8790411; 9717719]
- 7α-Hydroxy-3-oxocholest -4-en-(25R)26-oic acid: aka 7-Hydroxy-3-oxocholest-4-en-(25R)26-oic acid
- ACOT2: "originally thought to be in peroxisome [PMID:10944470)], later found to be mitochondrial [PMID:16940157]" [https://www.uniprot.org/uniprot/P49753]
- ACOT4: "Compared to mouse peroxisomal succinyl-coenzyme A thioesterase/ACOT4, the human enzyme has a broad substrate specificity overlapping the activity of three mouse acyl-coenzyme A thioesterases, providing an explanation for the unexpectedly low number of acyl-coenzyme A thioesterase genes in the human genome [PMID:16940157]" [https://www.uniprot.org/uniprot/Q8N9L9]
- ACOT7L (LOC344967): "Could be the product of a pseudogene. The peptide used to produce antibodies against ACOT7L matches at 85% with ACOT7 and the antibodies may not be specific to ACOT7L." [https://www.uniprot.org/uniprot/Q6ZUV0]
Literature for components:
- BA-delta5-3beta,7beta-diol 7betaGlcNAc: PMID 33246156
- 3beta-Sulfooxy-7beta-N-acetylglucosaminyl chol-5-en-24-oic acid: PMID 33246156
- BACS (SLC27A5): PMID 24309898
- DHCR7: PMID 20615952
- HSD3B7: PMID 31698146
- D8D7I (EBP): PMID 20615952
- Dendrogenin A: PMID 23673625
- AMACR: PMID 24309898
- CYP3A4: PMID 31698146, 21576599
- 3β,7α-Dihydroxycholest -5-en-(25R)26-oic acid: PMID 31698146
- 7α,25-Dihydroxycholesterol: PMID 30471425
- ROR-γt (RORC): PMID 10602018
- 7α−Hydroxycholest -4-en-3-one: PMID 31698146
- VLCS (SLC27A2): PMID 24309898
- 25-Hydroxycholesterol: PMID 19805370, 19502589, 25104388, 23273843
- 7α,25-Dihydroxycholesterol: PMID 21796212, 21796211
- (25R)26-Hydroxycholesterol: PMID 31698146, 22366074
- CYP27A1: PMID 9660774, 12077124, 31698146
- CYP27A1: PMID 9660774, 12077124
- CYP7A1: PMID 31698146
- CYP7B1: PMID 31698146
- CH25H: PMID 31698146
- CYP46A1: PMID 24309898
- ChEH (EPHX2): PMID 23673625
- 3β-Hydroxycholest -5-en-(25R)-26-oic acid: PMID 31698146, 12543708
- 7α,(25R)26−Dihydroxycholest -4-en-3-one: PMID 31698146
- 7α-Hydroxy-3- oxocholest-4-en- (25R)26-oic acid: PMID 31698146
- 7α, 12α,(25R)26− Trihydroxycholest -4-en-3-one: PMID 31698146
- 7α,12α-Dihydroxy -3-oxocholest-4-en- (25R)26-oic acid: PMID 31698146
- 7α,25-Dihydroxy-3-oxocholest -4-en-26-oic acid: PMID 29960034
- CYP39A1: PMID 24309898
- 7α,24S-Dihydroxy-3-oxocholest -4-en-(25R)26-oic acid: PMID 30578919, 29960034
- 7α,24S-Dihydroxycholesterol,: PMID 31009661
- 7α-Hydroxy-3-oxocholest -4-en-(25R)26-oic acid: PMID 31698146
- ACOT2: PMID 10944470, 16940157
- ACOT4: PMID 16940157
References:
- Hunt MC et al. (2006) Analysis of the mouse and human acyl-CoA thioesterase (ACOT) gene clusters shows that convergent, functional evolution results in a reduced number of human peroxisomal ACOTs. FASEB J. PMID 16940157
- Diczfalusy U et al. (2009) Marked upregulation of cholesterol 25-hydroxylase expression by lipopolysaccharide. J Lipid Res. PMID 19502589
- Honda A et al. (2011) Cholesterol 25-hydroxylation activity of CYP3A. J Lipid Res. PMID 21576599
- Wu Z et al. (1999) Structure and functions of human oxysterol 7alpha-hydroxylase cDNAs and gene CYP7B1. J Lipid Res. PMID 10588945
- Lund EG et al. (1999) cDNA cloning of cholesterol 24-hydroxylase, a mediator of cholesterol homeostasis in the brain. Proc Natl Acad Sci U S A. PMID 10377398
- Hannedouche S et al. (2011) Oxysterols direct immune cell migration via EBI2. Nature. PMID 21796212
- Mast N et al. (2008) Crystal structures of substrate-bound and substrate-free cytochrome P450 46A1, the principal cholesterol hydroxylase in the brain. Proc Natl Acad Sci U S A. PMID 18621681
- Griffiths WJ et al. (2019) Concentrations of bile acid precursors in cerebrospinal fluid of Alzheimer's disease patients. Free Radic Biol Med. PMID 30578919
- Radhakrishnan A et al. (2007) Sterol-regulated transport of SREBPs from endoplasmic reticulum to Golgi: oxysterols block transport by binding to Insig. Proc Natl Acad Sci U S A. PMID 17428920
- Björkhem I et al. (1998) Cholesterol homeostasis in human brain: turnover of 24S-hydroxycholesterol and evidence for a cerebral origin of most of this oxysterol in the circulation. J Lipid Res. PMID 9717719
- Ferdinandusse S et al. (2000) Mutations in the gene encoding peroxisomal alpha-methylacyl-CoA racemase cause adult-onset sensory motor neuropathy. Nat Genet. PMID 10655068
- Yantsevich AV et al. (2014) Human steroid and oxysterol 7α-hydroxylase CYP7B1: substrate specificity, azole binding and misfolding of clinically relevant mutants. FEBS J. PMID 24491228
- Setchell KD et al. (2013) Genetic defects in bile acid conjugation cause fat-soluble vitamin deficiency. Gastroenterology. PMID 23415802
- Jelinek DF et al. (1990) Cloning and regulation of cholesterol 7 alpha-hydroxylase, the rate-limiting enzyme in bile acid biosynthesis. J Biol Chem. PMID 2335522
- Toll A et al. (1994) 7 alpha hydroxylation of 25-hydroxycholesterol in liver microsomes. Evidence that the enzyme involved is different from cholesterol 7 alpha-hydroxylase. Eur J Biochem. PMID 7925343
- de Medina P et al. (2013) Dendrogenin A arises from cholesterol and histamine metabolism and shows cell differentiation and anti-tumour properties. Nat Commun. PMID 23673625
- Bauman DR et al. (2009) 25-Hydroxycholesterol secreted by macrophages in response to Toll-like receptor activation suppresses immunoglobulin A production. Proc Natl Acad Sci U S A. PMID 19805370
- Nelson ER et al. (2013) 27-Hydroxycholesterol links hypercholesterolemia and breast cancer pathophysiology. Science. PMID 24288332
- Autio KJ et al. (2014) Role of AMACR (α-methylacyl-CoA racemase) and MFE-1 (peroxisomal multifunctional enzyme-1) in bile acid synthesis in mice. Biochem J. PMID 24735479
- Mast N et al. (2003) Broad substrate specificity of human cytochrome P450 46A1 which initiates cholesterol degradation in the brain. Biochemistry. PMID 14640697
- Jones JM et al. (2000) Identification of PTE2, a human peroxisomal long-chain acyl-CoA thioesterase. Biochem Biophys Res Commun. PMID 10944470
- He S et al. (2017) 27-Hydroxycholesterol, an endogenous selective estrogen receptor modulator. Maturitas. PMID 28923174
- Bodin K et al. (2002) Metabolism of 4 beta -hydroxycholesterol in humans. J Biol Chem. PMID 12077124
- Umetani M et al. (2007) 27-Hydroxycholesterol is an endogenous SERM that inhibits the cardiovascular effects of estrogen. Nat Med. PMID 17873880
- Vaz FM et al. (2017) Bile acid analysis in human disorders of bile acid biosynthesis. Mol Aspects Med. PMID 28322867
- Cheng JB et al. (2003) Molecular genetics of 3beta-hydroxy-Delta5-C27-steroid oxidoreductase deficiency in 16 patients with loss of bile acid synthesis and liver disease. J Clin Endocrinol Metab. PMID 12679481
- Abdel-Khalik J et al. (2018) Identification of 7α,24-dihydroxy-3-oxocholest-4-en-26-oic and 7α,25-dihydroxy-3-oxocholest-4-en-26-oic acids in human cerebrospinal fluid and plasma. Biochimie. PMID 29960034
- Klinke G et al. (2015) LC-MS/MS based assay and reference intervals in children and adolescents for oxysterols elevated in Niemann-Pick diseases. Clin Biochem. PMID 25819840
- Blanc M et al. (2013) The transcription factor STAT-1 couples macrophage synthesis of 25-hydroxycholesterol to the interferon antiviral response. Immunity. PMID 23273843
- Vilarinho S et al. (2016) ACOX2 deficiency: A disorder of bile acid synthesis with transaminase elevation, liver fibrosis, ataxia, and cognitive impairment. Proc Natl Acad Sci U S A. PMID 27647924
- Hunt MC et al. (2012) The emerging role of acyl-CoA thioesterases and acyltransferases in regulating peroxisomal lipid metabolism. Biochim Biophys Acta. PMID 22465940
- Lund EG et al. (1998) cDNA cloning of mouse and human cholesterol 25-hydroxylases, polytopic membrane proteins that synthesize a potent oxysterol regulator of lipid metabolism. J Biol Chem. PMID 9852097
- Ferdinandusse S et al. (2006) Mutations in the gene encoding peroxisomal sterol carrier protein X (SCPx) cause leukencephalopathy with dystonia and motor neuropathy. Am J Hum Genet. PMID 16685654
- Lehmann JM et al. (1997) Activation of the nuclear receptor LXR by oxysterols defines a new hormone response pathway. J Biol Chem. PMID 9013544
- Song C et al. (2000) Cholestenoic acid is a naturally occurring ligand for liver X receptor alpha. Endocrinology. PMID 11089551
- Porter FD et al. (2010) Cholesterol oxidation products are sensitive and specific blood-based biomarkers for Niemann-Pick C1 disease. Sci Transl Med. PMID 21048217
- Russell DW (2003) The enzymes, regulation, and genetics of bile acid synthesis. Annu Rev Biochem. PMID 12543708
- Theofilopoulos S et al. (2014) Cholestenoic acids regulate motor neuron survival via liver X receptors. J Clin Invest. PMID 25271621
- Griffiths WJ et al. (2019) Additional pathways of sterol metabolism: Evidence from analysis of Cyp27a1-/- mouse brain and plasma. Biochim Biophys Acta Mol Cell Biol Lipids. PMID 30471425
- Abdel-Khalik J et al. (2021) Bile acid biosynthesis in Smith-Lemli-Opitz syndrome bypassing cholesterol: Potential importance of pathway intermediates. J Steroid Biochem Mol Biol. PMID 33246156
- Clayton PT (2011) Disorders of bile acid synthesis. J Inherit Metab Dis. PMID 21229319
- de Medina P et al. (2010) Identification and pharmacological characterization of cholesterol-5,6-epoxide hydrolase as a target for tamoxifen and AEBS ligands. Proc Natl Acad Sci U S A. PMID 20615952
- Norlin M et al. (2000) 24-hydroxycholesterol is a substrate for hepatic cholesterol 7alpha-hydroxylase (CYP7A). J Lipid Res. PMID 11013305
- Pikuleva IA et al. (1998) Activities of recombinant human cytochrome P450c27 (CYP27) which produce intermediates of alternative bile acid biosynthetic pathways. J Biol Chem. PMID 9660774
- Shackleton CH (2012) Role of a disordered steroid metabolome in the elucidation of sterol and steroid biosynthesis. Lipids. PMID 21874273
- Li-Hawkins J et al. (2000) Expression cloning of an oxysterol 7alpha-hydroxylase selective for 24-hydroxycholesterol. J Biol Chem. PMID 10748047
- Soroosh P et al. (2014) Oxysterols are agonist ligands of RORγt and drive Th17 cell differentiation. Proc Natl Acad Sci U S A. PMID 25092323
- Dussault I et al. (2003) Identification of an endogenous ligand that activates pregnane X receptor-mediated sterol clearance. Proc Natl Acad Sci U S A. PMID 12569201
- Ferdinandusse S et al. (2006) Mutational spectrum of D-bifunctional protein deficiency and structure-based genotype-phenotype analysis. Am J Hum Genet. PMID 16385454
- Griffiths WJ et al. (2019) Metabolism of Non-Enzymatically Derived Oxysterols: Clues from sterol metabolic disorders. Free Radic Biol Med. PMID 31009661
- de Medina P et al. (2021) The 5,6-epoxycholesterol metabolic pathway in breast cancer: Emergence of new pharmacological targets. Br J Pharmacol. PMID 32696532
- Villey I et al. (1999) RORgammaT, a thymus-specific isoform of the orphan nuclear receptor RORgamma / TOR, is up-regulated by signaling through the pre-T cell receptor and binds to the TEA promoter. Eur J Immunol. PMID 10602018
- Reboldi A et al. . PMID 25104388
- Griffiths WJ et al. (2016) Current trends in oxysterol research. Biochem Soc Trans. PMID 27068984
- Lütjohann D et al. (1996) Cholesterol homeostasis in human brain: evidence for an age-dependent flux of 24S-hydroxycholesterol from the brain intothe circulation. Proc Natl Acad Sci U S A. PMID 8790411
- Fakheri RJ et al. (2012) 27-Hydroxycholesterol, does it exist? On the nomenclature and stereochemistry of 26-hydroxylated sterols. Steroids. PMID 22366074
- DuSell CD et al. (2008) 27-hydroxycholesterol is an endogenous selective estrogen receptor modulator. Mol Endocrinol. PMID 17872378
- Noshiro M et al. (1990) Molecular cloning and sequence analysis of cDNA encoding human cholesterol 7 alpha-hydroxylase. FEBS Lett. PMID 2384150
- Liu C et al. (2011) Oxysterols direct B-cell migration through EBI2. Nature. PMID 21796211
- Björkhem I (2013) Cerebrotendinous xanthomatosis. Curr Opin Lipidol. PMID 23759795
- Ogundare M et al. (2010) Cerebrospinal fluid steroidomics: are bioactive bile acids present in brain? J Biol Chem. PMID 19996111
- Fagerberg L et al. (2014) Analysis of the human tissue-specific expression by genome-wide integration of transcriptomics and antibody-based proteomics. Mol Cell Proteomics. PMID 24309898
- Griffiths WJ et al. (2020) Oxysterols as lipid mediators: Their biosynthetic genes, enzymes and metabolites. Prostaglandins Other Lipid Mediat. PMID 31698146
- Rosen H et al. (1998) Markedly reduced bile acid synthesis but maintained levels of cholesterol and vitamin D metabolites in mice with disrupted sterol 27-hydroxylase gene. J Biol Chem. PMID 9614081
- Hunt MC et al. . PMID 11673457